candicidin biosynthesis (MetaCyc pathway; reactions matched in BKMS-react)

-  (EC 6.2.1): 4-aminobenzoate + ATP + coenzyme A = 4-aminobenzoyl-CoA + ADP + phosphate
   note: natural substrates
   ids: MetaCyc RXN-12161
- no enzyme assigned: 18-carboxy candicinolide + dioxygen + reduced two electron carrier = demycosaminyl-candicidin III + H2O + oxidized electron carrier
   note: natural substrates, generic
   ids: MetaCyc RXN-12162
-  (EC 1.14.15): candicinolide + dioxygen + reduced ferredoxin [iron-sulfur] cluster + H+ = 18-carboxy candicinolide + H2O + oxidized ferredoxin [iron-sulfur] cluster
   note: natural substrates, generic, protein
   ids: MetaCyc RXN-15975
-  (EC 2.3.1): 4-aminobenzoyl-CoA + malonyl-CoA + (S)-methylmalonyl-CoA + NADPH + H+ = candicinolide + coenzyme A + CO2 + H2O + NADP+
   note: natural substrates
   ids: MetaCyc RXN-15954
-  (EC 2.4.1): GDP-mycosamine + demycosaminyl-candicidin III = candicidin III + GDP + H+
   note: natural substrates
   ids: MetaCyc RXN-15971
- acetyl-CoA carboxytransferase (EC 2.1.3.15) [Escherichia coli K-12 accA, accD; Arabidopsis thaliana CAC3, accD; Bacillus subtilis subsp. subtilis str. 168 accA, accD]: acetyl-CoA + [carboxyl-carrier protein dimer]-N6-carboxybiotinyl-L-lysine = malonyl-CoA + [biotin carboxyl-carrier-protein dimer]-N6-biotinyl-L-lysine
   note: natural substrates, protein
   ids: MetaCyc RXN0-5055
Gene names in square brackets are Swiss-Prot proteins with that EC number.